Caption: (A) Time-line of experimental procedures for pifithrin-α treatment of the latently infected (LI) condition. For the majority of experiments pifithrin-α was maintained in culture from day 10 to 17. (B) CD4 and p24 Gag staining from a representative donor throughout the experiment. Numbers in dot-plots represent percentages. (C) p24 Gag positive CD4 negative cells from 5 independent donors at day 13 and day 17 in cells treated (purple symbols) or untreated (black symbols) with pifithrin-α. (D) p24 Gag positive CD4 negative cells at day 19 following reactivation of LI cells with αCD3/αCD28 beads at day 17 in cells previously treated (purple symbols) or untreated (black symbols) with pifithrin-α (day 10 to 17). As a negative control, p24 Gag positive CD4 negative cells were also assessed in unstimulated cells treated with pifithrin-α in a similar manner. (E) In a deviation from the time-line presented in (A), pifithrin-α was added only during the reactivation period from day 17 to 19. p24 positive CD4 negative cells were then determined at day 19 following reactivation of LI cells that were treated (salmon symbols) or untreated (black symbols) with pifithrin-α. As a negative control, p24 Gag positive CD4 negative cells were also assessed in unstimulated cells treated with pifithrin-α in a similar manner. (F) HIV-1 integration analysis in LI cells at day 17 using Alu-PCR with 250 ng of genomic DNA. As a negative control, HIV-1 integration was also assessed in uninfected cells. (G) Correlation of integrated HIV-1 with the percentage of p24 Gag positive CD4 negative cells after reactivation with αCD3/αCD28 beads. Correlation was determined using the Pearson correlation coefficient. Black symbols represent untreated samples and purple symbols represent cells treated with pifithrin-α from day 10 to 17. (H) Reactivation index calculated as the percentage of cells expressing p24 (day 19) after αCD3/αCD28 reactivation divided by the number of integrated copies before reactivation (day 17). Throughout this figure each donor is represented with a different symbol and significance was determined with a paired t-test (p-values provided).
Paper: Transcriptomic Analysis Implicates the p53 Signaling Pathway in the Establishment of HIV-1 Latency in Central Memory CD4 T Cells in an In Vitro Model. Cory H. White, et al. PLoS Pathog. 2016 Nov;12(11):e1006026. PMC5127598, F7
Pathway figure: Transcriptomic Analysis Implicates the p53 Signaling Pathway in the Establishment of HIV-1 Latency in Central Memory CD4 T Cells in an In Vitro Model
